4-(propan-2-yl)aniline (cpd48132) in ModelSEED biochemistry

formula C9H13N, charge 0, mass 135.208; SMILES CC(C)c1ccc(N)cc1; InChIKey LRTFPLFDLJYEKT-UHFFFAOYSA-N

Synonyms: 4-amino-1-isopropylbenzene; 4-aminocumene; para-isopropylaniline; cumidine

MetaCyc CPD-23267

Formed in:
- H2O + 3-[4-(propan-2-yl)phenyl]urea => H+ + Carbamate + 4-(propan-2-yl)aniline (rxn59769)
- H2O + H+ + Isoproturon => CO2 + (CH3)2NH + 4-(propan-2-yl)aniline (rxn59919)
Consumed in:
- NADH + O2 + 2 H+ + 4-(propan-2-yl)aniline => NAD + NH3 + 4-isopropylcatechol (rxn60533)